Source: MetaCrop pathway diagram (crop plants)

Processes:
1. 10-formyltetrahydrofolate [plastid] + N1-(5-phospho-D-ribosyl)glycinamide [plastid] => tetrahydrofolate [plastid] + N2-formyl-N1-(5-phospho-D-ribosyl)glycinamide [plastid]
   catalysed by: phosphoribosylglycinamide formyltransferase 1 (EC 2.1.2.2) [plastid]
2. ATP [plastid] + L-glutamine [plastid] + N2-formyl-N1-(5-phospho-D-ribosyl)glycinamide [plastid] => ADP [plastid] + P [plastid] + L-glutamate [plastid] + 2-(formamido)-N1-(5-phospho-D-ribosyl)acetamidine [plastid]
   catalysed by: phosphoribosylformylglycinamidine synthase (EC 6.3.5.3) [plastid]
3. ATP [plastid] + 2-(formamido)-N1-(5-phospho-D-ribosyl)acetamidine [plastid] => ADP [plastid] + P [plastid] + 5-amino-1-(5-phospho-D-ribosyl)imidazole [plastid]
   catalysed by: phosphoribosylformylglycinamidine cyclo-ligase (EC 6.3.3.1) [plastid]
4. CO2 [plastid] + 5-amino-1-(5-phospho-D-ribosyl)imidazole [plastid] <=> 5-amino-1-(5-phospho-D-ribosyl)imidazole-4-carboxylate [plastid]
   catalysed by: phosphoribosylaminoimidazole carboxylase (EC 4.1.1.21) [plastid]
5. L-aspartate [plastid] + ATP [plastid] + 5-amino-1-(5-phospho-D-ribosyl)imidazole-4-carboxylate [plastid] <=> P [plastid] + ADP [plastid] + (S)-2-[5-amino-1-(5-phospho-D-ribosyl)imidazole-4-carboxamido]succinate [plastid]
   catalysed by: phosphoribosylaminoimidazolesuccinocarboxamide synthase (EC 6.3.2.6) [plastid]
6. (S)-2-[5-amino-1-(5-phospho-D-ribosyl)imidazole-4-carboxamido]succinate [plastid] <=> fumarate [plastid] + AICAR [plastid]
   catalysed by: adenylosuccinate lyase (EC 4.3.2.2) [plastid]
7. 10-formyltetrahydrofolate [plastid] + AICAR [plastid] <=> tetrahydrofolate [plastid] + 5-formamido-1-(5-phospho-D-ribosyl)imidazole-4-carboxamide [plastid]
   catalysed by: phosphoribosylaminoimidazolecarboxamide formyltransferase (EC 2.1.2.3) [plastid]
8. 5-formamido-1-(5-phospho-D-ribosyl)imidazole-4-carboxamide [plastid] <=> IMP [plastid]
   catalysed by: IMP cyclohydrolase (EC 3.5.4.10) [plastid]
9. L-aspartate [plastid] + GTP [plastid] + IMP [plastid] => P [plastid] + GDP [plastid] + N6-(1,2-dicarboxyethyl)-AMP [plastid]
   catalysed by: adenylosuccinate synthase (EC 6.3.4.4) [plastid]
10. ADP [plastid] + P [plastid] + N1-(5-phospho-D-ribosyl)glycinamide [plastid] <=> ATP [plastid] + L-glycine [plastid] + 5-phospho-beta-D-ribosylamine [plastid]
   catalysed by: phosphoribosylamine--glycine ligase (EC 6.3.4.13) [plastid]
11. N6-(1,2-dicarboxyethyl)-AMP [plastid] <=> fumarate [plastid] + AMP [plastid]
   catalysed by: adenylosuccinate lyase (EC 4.3.2.2) [plastid]
12. AMP [cytosol] => NH3 [cytosol] + IMP [cytosol]
   catalysed by: AMP deaminase (EC 3.5.4.6) [cytosol]
13. NAD+ [cytosol] + IMP [cytosol] => NADH [cytosol] + XMP [cytosol]
   catalysed by: IMP dehydrogenase (EC 1.1.1.205) [cytosol]
14. ATP [cytosol] + L-glutamine [cytosol] + XMP [cytosol] => PP [cytosol] + L-glutamate [cytosol] + AMP [cytosol] + GMP [cytosol]
   catalysed by: GMP synthase (glutamine-hydrolyzing) (EC 6.3.5.2) [cytosol]
15. ATP [cytosol] + GMP [cytosol] <=> ADP [cytosol] + GDP [cytosol]
   catalysed by: guanylate kinase (EC 2.7.4.8) [cytosol]
16. ATP [plastid] + D-ribose 5-phosphate [plastid] <=> AMP [plastid] + PRPP [plastid]
   catalysed by: ribose-phosphate diphosphokinase (EC 2.7.6.1) [plastid]
17. L-glutamine [plastid] + PRPP [plastid] => L-glutamate [plastid] + PP [plastid] + 5-phospho-beta-D-ribosylamine [plastid]
   catalysed by: amidophosphoribosyltransferase (EC 2.4.2.14) [plastid]
18. ATP [plastid] + AMP [plastid] <=> 2 ADP [plastid]
   catalysed by: adenylate kinase (EC 2.7.4.3) [plastid]

Pathway name: Purine de novo biosynthesis
